FABP4 (fatty acid binding protein 4, adipocyte)
Signalling relations curated in SPIKE. Organism: Homo sapiens.

- Upstream: PPARG activates (+) FABP4 by transcription regulation [Okamura 2010, PMID 20592862]
- Upstream: PPARA activates (+) FABP4 by transcription regulation [Qu 2010, PMID 20813756]
- Interacts with: SNCG (Y2H) [PMID 17145710, 17353931]; EXT2 (Y2H) [PMID 17145710, 17353931]; OSTF1 (Y2H) [PMID 17145710, 17353931]; VIM (IP) [PMID 16169070]